EC 3.2.2.1: purine nucleosidase (BRENDA) (part 2 of 5)
Reaction: a purine nucleoside + H2O = D-ribose + a purine base

Metals and ions:
- a metalloenzyme; Saccharolobus solfataricus [Porcelli 2012b]
- Ca2+ (1 mM, slightly enhances activity to 120%); Brucella anthropi [Ogawa 2001]
- Ca2+ (IAG-NH is a Ca2+-dependent enzyme); Saccharolobus solfataricus [Porcelli 2009]
- Ca2+ (the active site contains the trademark Ca2+ ion of nucleodide hydrolase enzymes, octacoordinated by residues Asp9, Asp14, Ile121, and Asp238, two solvent molecules, and one glycerol molecule); Saccharolobus solfataricus [Minici 2012]
- CaCl2 (slight activation); Aspergillus terricola [Abu-Shady 1994]
- Co2+ (3 mM, reactivation after preincubation with 8-hydroxyquinoline); Brucella anthropi [Ogawa 2001]
- Mg2+ (increases activity); Aspergillus niger [Hassan 1979]
- MnCl2 (slight activation); Aspergillus terricola [Abu-Shady 1994]
- Zn2+ (3 mM, reactivation after preincubation with 8-hydroxyquinoline); Brucella anthropi [Ogawa 2001]

Activators (+):
- 2-mercaptoethanol (increases activity); Aspergillus niger [Hassan 1979]
- GSH (increases activity); Aspergillus niger [Hassan 1979]

Inhibitors (-):
- N-arylmethyl-substituted iminoribitol derivatives as potential chemotherapeutic agents against trypanosomiasis, validation in an in vivo model of African trypanosomiasis; Trypanosoma vivax [Berg 2010]
- high-affinity inhibition of the enzyme by iminoribitol-based compounds. Metallorganic complexes can compete for binding at the active site of nucleoside hydrolase enzymes, mimicking the positively charged transition state of the enzymatic reaction, different modes of iminoribitol ring binding at a conserved active site, overview. Divalent metal ions can act as noncompetitive enzyme inhibitors, stabilizing a nonproductive conformation of the catalytic loop; Trypanosoma brucei [Giannese 2013]
- in silico docking experiments using flavone, 5-hydroxyflavone, 7-hydroxyflavone, chrysin, apigenin, kaempferol, fisetin, and quercetin. All tested flavonoids show high affinities for the enzyme, the lowest free binding energy ranging from -10.23 to -7.14 kcal/mol; Trypanosoma brucei [Ha 2015]
- transition state analogue inhibitors of protozoan nucleoside hydrolases; Trypanosoma brucei [Furneaux 1999]
- (+-)-1-[(9-deazahypoxanthin-9-yl)methyl]azetidine-2-methanol (transition state analogue inhibitor, comparison with inhibition of bovine and Plasmodium falciparum enzyme); Homo sapiens [Evans 2008]
- (+-)-1-[(9-deazahypoxanthin-9-yl)methyl]azetidine-2-methanol (transition state analogue inhibitor, comparison with inhibition of human and Plasmodium falciparum enzyme); Bos taurus [Evans 2008]
- (+-)-1-[(9-deazahypoxanthin-9-yl)methyl]azetidine-2-methanol (transition state analogue inhibitor, comparison with inhibition of human and bovine enzyme); Plasmodium falciparum [Evans 2008]
- (1S)-(1-aminonaphthalen-4-yl)-1,4-dideoxy-1,4-imino-D-ribitol; Trypanosoma brucei [Furneaux 1999]
- (1S)-1,4-dideoxy-1-(2-guanidinoethyl)-1,4-imino-D-ribitol; Trypanosoma vivax [Goeminne 2008a]
- (1S)-1-(2,3-diamino-5-pyridyl)-1,4-dideoxy-1,4-imino-D-ribitol; Trypanosoma brucei [Furneaux 1999]
- (1S)-1-(3,4-diaminophenyl)-1,4-dideoxy-1,4-imino-D-ribitol; Trypanosoma brucei [Furneaux 1999]
- (1S)-1-(4-aminomethyl)phenyl-1,4-dideoxy-1,4-imino-D-ribitol; Trypanosoma brucei [Furneaux 1999]
- (1S)-1-(4-cyanophenyl)1,4-dideoxy-1,4-imino-D-ribitol; Trypanosoma brucei [Furneaux 1999]
- (2R,3R,4S)-1-[(4-amino-4,5-dihydro-3H-pyrrolo[3,2-d]pyrimidin-7-yl)methyl]-2-(hydroxymethyl)pyrrolidine-3,4-diol; Trypanosoma vivax [Berg 2009]
- (2R,3R,4S)-1-[(4-hydroxy-5H-pyrrolo[3,2-d]pyrimidin-7-yl)methyl]-2-(hydroxymethyl)pyrrolidin-3,4-diol (nanomolar inhibitor); Trypanosoma vivax [Versees 2009]
- (2R,3R,4S)-1-benzyl-2-(hydroxymethyl)pyrrolidine-3,4-diol; Trypanosoma vivax [Goeminne 2008b]
- (2R,3R,4S)-2-(hydroxymethyl)-1-(4-iodobenzyl)pyrrolidine-3,4-diol; Trypanosoma vivax [Goeminne 2008b]
- (2R,3R,4S)-2-(hydroxymethyl)-1-(4-nitrobenzyl)pyrrolidine-3,4-diol; Trypanosoma vivax [Goeminne 2008b]
- (2R,3R,4S)-2-(hydroxymethyl)-1-(quinolin-8-ylmethyl)pyrrolidin-3,4-diol (nanomolar inhibitor); Trypanosoma vivax [Versees 2009]
- (2R,3R,4S)-2-(hydroxymethyl)-1-(quinolin-8-ylmethyl)pyrrolidine-3,4-diol; Trypanosoma vivax [Berg 2009]
- (2R,3R,4S,5S)-2-(hydroxymethyl)-5-phenylpyrrolidine-3,4-diol; Trypanosoma vivax [Goeminne 2008b]
- (2S,3R,4S)-1-[(4-amino-5H-pyrrolo[3,2-d]pyrimidin-7-yl)methyl]-2-(hydroxymethyl)pyrrolidine-3,4-diol (nanomolar inhibitor); Trypanosoma vivax [Versees 2009]
- (NH4)2SO4; Aspergillus terricola [Abu-Shady 1994]
- 1,10-phenanthroline (1 mM, 23% inhibition); Brucella anthropi [Ogawa 2001]
- 1,2,5-trideoxy-1-(guanin-9-yl)-2,5-imino-D-allitol; Trypanosoma brucei [Furneaux 1999]
- 1,2,5-trideoxy-1-(hypoxanthin-9-yl)-2,5-imino-D-alitol; Trypanosoma brucei [Furneaux 1999]
- 1,4-dideoxy-(3-guanidinopropyl)-1,4-imino-D-ribitol; Trypanosoma vivax [Goeminne 2008a]
- 1,4-dideoxy-1,4-imino-D-ribitol; Trypanosoma vivax [Goeminne 2008a]
- 1,4-dideoxy-1,4-imino-N-(1-isoquinolinyl)methyl-D-ribitol; Trypanosoma vivax [Goeminne 2008b]
- 1,4-dideoxy-1,4-imino-N-(1-methyl-1H-1,2,3-benzotriazol-5-yl)methyl-D-ribitol; Trypanosoma vivax [Goeminne 2008b]
- 1,4-dideoxy-1,4-imino-N-(1-methyl-1H-benzimidazol-2-yl)methyl-D-ribitol; Trypanosoma vivax [Goeminne 2008b]
- 1,4-dideoxy-1,4-imino-N-(2(1H)-quinolon-8-yl)methyl-D-ribitol; Trypanosoma vivax [Berg 2009]
- 1,4-dideoxy-1,4-imino-N-(2-amino-4-benzothiazoyl)-methyl-D-ribitol; Trypanosoma vivax [Berg 2009]
- 1,4-dideoxy-1,4-imino-N-(2-aminopyridin-3-yl)methyl-D-ribitol; Trypanosoma vivax [Goeminne 2008b]
- 1,4-dideoxy-1,4-imino-N-(2-aminoquinolin-8-yl)methyl-D-ribitol; Trypanosoma vivax [Berg 2009]
- 1,4-dideoxy-1,4-imino-N-(2-chloroquinolin-8-yl)methyl-D-ribitol; Trypanosoma vivax [Berg 2009]
- 1,4-dideoxy-1,4-imino-N-(2-methoxyquinolin-8-yl)methyl-D-ribitol; Trypanosoma vivax [Berg 2009]
- 1,4-dideoxy-1,4-imino-N-(2-naphthyl)methyl-D-ribitol; Trypanosoma vivax [Goeminne 2008b]
- 1,4-dideoxy-1,4-imino-N-(2-quinolinyl)methyl-D-ribitol; Trypanosoma vivax [Goeminne 2008b]
- 1,4-dideoxy-1,4-imino-N-(3-cyanobenzyl)-D-ribitol; Trypanosoma vivax [Goeminne 2008b]
- 1,4-dideoxy-1,4-imino-N-(3-indolyl)methyl-D-ribitol; Trypanosoma vivax [Goeminne 2008b]
- 1,4-dideoxy-1,4-imino-N-(3-nitrobenzyl)-D-ribitol; Trypanosoma vivax [Goeminne 2008b]
- 1,4-dideoxy-1,4-imino-N-(3-quinolinyl)methyl-D-ribitol; Trypanosoma vivax [Goeminne 2008b]
- 1,4-dideoxy-1,4-imino-N-(4(1H)-quinolon-8-yl)methyl-D-ribitol; Trypanosoma vivax [Berg 2009]
- 1,4-dideoxy-1,4-imino-N-(4-amidinobenzyl)-D-ribitol; Trypanosoma vivax [Goeminne 2008a]
- 1,4-dideoxy-1,4-imino-N-(4-amino-2-methylquinolin-8-yl)methyl-D-ribitol; Trypanosoma vivax [Berg 2009]
- 1,4-dideoxy-1,4-imino-N-(4-aminoquinazolin-8-yl)methyl-D-ribitol; Trypanosoma vivax [Berg 2009]
- 1,4-dideoxy-1,4-imino-N-(4-aminoquinolin-8-yl)methyl-D-ribitol; Trypanosoma vivax [Berg 2009]
- 1,4-dideoxy-1,4-imino-N-(4-aminothieno[3,2-d]pyrimidin-7-yl)-methyl-D-ribitol; Trypanosoma vivax [Berg 2009]
- 1,4-dideoxy-1,4-imino-N-(4-chloro-2-methylquinolin-8-yl)methyl-D-ribitol; Trypanosoma vivax [Berg 2009]
- 1,4-dideoxy-1,4-imino-N-(4-chloroquinolin-8-yl)methyl-D-ribitol; Trypanosoma vivax [Berg 2009]
- 1,4-dideoxy-1,4-imino-N-(4-cyanobenzyl)-D-ribitol; Trypanosoma vivax [Goeminne 2008b]
- 1,4-dideoxy-1,4-imino-N-(4-guanidinobenzyl)-D-ribitol; Trypanosoma vivax [Goeminne 2008a]
- 1,4-dideoxy-1,4-imino-N-(4-methoxyquinolin-8-yl)methyl-D-ribitol; Trypanosoma vivax [Berg 2009]
- 1,4-dideoxy-1,4-imino-N-(4-methyl-2-phenylpyrimidin-5-yl)methyl-D-ribitol; Trypanosoma vivax [Goeminne 2008b]
- 1,4-dideoxy-1,4-imino-N-(4-pyridinyl)methyl-D-ribitol; Trypanosoma vivax [Goeminne 2008b]
- 1,4-dideoxy-1,4-imino-N-(4-quinolinyl)methyl-D-ribitol; Trypanosoma vivax [Goeminne 2008b]
- 1,4-dideoxy-1,4-imino-N-(6-methoxypyridin-3-yl)methyl-D-ribitol; Trypanosoma vivax [Goeminne 2008b]
- 1,4-dideoxy-1,4-imino-N-(7-methoxy-indol-3-yl)methyl-D-ribitol; Trypanosoma vivax [Goeminne 2008b]
- 1,4-dideoxy-1,4-imino-N-(7-quinolinyl)methyl-D-ribitol; Trypanosoma vivax [Goeminne 2008b]
- 1,4-dideoxy-1,4-imino-N-(7-thieno[3,2-d]pyrimidonyl)-methyl-D-ribitol; Trypanosoma vivax [Berg 2009]
- 1,4-dideoxy-1,4-imino-N-(8-hydroxyquinolin-2-yl)methyl-D-ribitol; Trypanosoma vivax [Goeminne 2008b]
- 1,4-dideoxy-1,4-imino-N-(8-quinolinyl)methyl-D-ribitol; Trypanosoma vivax [Goeminne 2008b]
- 1,4-dideoxy-1,4-imino-N-(quinazolin-8-yl)methyl-D-ribitol; Trypanosoma vivax [Berg 2009]
- 1,4-dideoxy-1,4-imino-N-(quinazolon-8-yl)methyl-D-ribitol; Trypanosoma vivax [Berg 2009]
- 1,4-dideoxy-1,4-imino-N-(quinoxalin-5-yl)-methyl-D-ribitol; Trypanosoma vivax [Berg 2009]
- 1,4-dideoxy-1,4-imino-N-(thieno[3,2-d]pyrimidin-7-yl)methyl-D-ribitol; Trypanosoma vivax [Berg 2009]
- 1,4-dideoxy-1,4-imino-N-[3-(1H-pyrrol-1-yl)benzyl]-D-ribitol; Trypanosoma vivax [Goeminne 2008b]
- 1,4-dideoxy-1,4-imino-N-[4-(1H-1,2,4-triazol-1-yl)benzyl]-D-ribitol; Trypanosoma vivax [Goeminne 2008b]
- 1,4-dideoxy-1,4-imino-N-[4-(1H-pyrazol-1-yl)benzyl]-D-ribitol; Trypanosoma vivax [Goeminne 2008b]
- 1,4-dideoxy-1,4-imino-N-[4-(1H-pyrrol-1-yl)benzyl]-D-ribitol; Trypanosoma vivax [Goeminne 2008b]
- 1-(5-carboxamido-2-pyridyl)-1,2,5-trideoxy-2,5-imino-D-allitol; Trypanosoma brucei [Furneaux 1999]
- 1-(adenin-9-yl)-1,2,5-trideoxy-2,5-imino-D-allitol; Trypanosoma brucei [Furneaux 1999]
- 1-[(7-benzyloxymethyl-6-tert-butoxy-9-deazapurin-9-yl)methyl] azetidine-3-methanol (transition state analogue inhibitor, comparison with inhibition of bovine and Plasmodium falciparum enzyme); Homo sapiens [Evans 2008]
- 1-[(7-benzyloxymethyl-6-tert-butoxy-9-deazapurin-9-yl)methyl] azetidine-3-methanol (transition state analogue inhibitor, comparison with inhibition of human and Plasmodium falciparum enzyme); Bos taurus [Evans 2008]
- 1-[(7-benzyloxymethyl-6-tert-butoxy-9-deazapurin-9-yl)methyl] azetidine-3-methanol (transition state analogue inhibitor, comparison with inhibition of human and bovine enzyme. Ki value above 10 microM); Plasmodium falciparum [Evans 2008]
- 1-[(9-deazahypoxanthin-9-yl)methyl]azetidine-3,3dimethanol (transition state analogue inhibitor, comparison with inhibition of bovine and Plasmodium falciparum enzyme); Homo sapiens [Evans 2008]
- 1-[(9-deazahypoxanthin-9-yl)methyl]azetidine-3,3dimethanol (transition state analogue inhibitor, comparison with inhibition of human and Plasmodium falciparum enzyme); Bos taurus [Evans 2008]
- 1-[(9-deazahypoxanthin-9-yl)methyl]azetidine-3,3dimethanol (transition state analogue inhibitor, comparison with inhibition of human and bovine enzyme, Ki value above 10 microM); Plasmodium falciparum [Evans 2008]
- 1-[2-[(2S,3S,4R,5R)-3,4-dihydroxy-5-(hydroxymethyl)pyrrolidin-2-yl]ethyl]guanidine; Trypanosoma vivax [Goeminne 2008b]
- 1-[3-[(2R,3R,4S)-3,4-dihydroxy-2-(hydroxymethyl)pyrrolidin-1-yl]propyl]guanidine; Trypanosoma vivax [Goeminne 2008b]
- 1-guanidino-2,5-anhydro-1-deoxy-D-allitol; Trypanosoma vivax [Goeminne 2008a]
- 1-guanidino-3,6-anhydro-1,2-dideoxy-D-allo-heptitol; Trypanosoma vivax [Goeminne 2008a]
- 2'-deoxyadenosine; Leishmania mexicana, Trypanosoma brucei brucei [Koszalka 1979, Vandemeulebroucke 2010]
- 2'-deoxyinosine; Leishmania mexicana [Koszalka 1979]
- 3'-deoxyadenosine; Trypanosoma brucei brucei [Vandemeulebroucke 2010]
- 3-deazaadenosine; Trypanosoma brucei, Trypanosoma vivax [Parkin 1996, Versees 2001, Goeminne 2008b]
- 4'-deaza-1'-aza-2'-deoxy-1'-(9-methylene)-immucillin H; Trypanosoma vivax [Versees 2009]
- 4'-deaza-1'-aza-2'-deoxy-1'-(9-methylene)-immucillin H (i.e. DADMe-ImmH, transition state analogue inhibitor, comparison with inhibition of bovine and Plasmodium falciparum enzyme); Homo sapiens [Evans 2008]
- 4'-deaza-1'-aza-2'-deoxy-1'-(9-methylene)-immucillin H (i.e. DADMe-ImmH, transition state analogue inhibitor, comparison with inhibition of human and Plasmodium falciparum enzyme); Bos taurus [Evans 2008]
- 7-[[(2R,3R,4S)-3,4-dihydroxy-2-(hydroxymethyl)pyrrolidin-1-yl]methyl]-3,5-dihydro-4H-pyrrolo[3,2-d]pyrimidin-4-one; Trypanosoma vivax [Berg 2009]
- 7-deazaadenosine; Trypanosoma vivax [Versees 2001]
- 7-deazaadenosine (i.e. tubercidin); Crithidia fasciculata, Trypanosoma brucei [Parkin 1991, Parkin 1996]
- 8-aza-immucillin A; Trypanosoma vivax [Versees 2006]
- 8-aza-immucillin H; Trypanosoma vivax [Versees 2006]
- 8-aza-immucillin-H (nanomolar inhibitor); Trypanosoma brucei brucei [Vandemeulebroucke 2010]
- 8-hydroxyquinoline (1 mM, 93% inhibition); Brucella anthropi [Ogawa 2001]
- adenosine (competitive inhibitor of xanthosine hydrolysis and inosine hydrolysis); Vigna unguiculata [Atkins 1989]
- adenosine (potent); Leishmania mexicana [Koszalka 1979]
- Ag+ (1 mM, 68% inhibition); Brucella anthropi [Ogawa 2001]
- Caffeine (weak competitive inhibitor); Crithidia fasciculata [Nolan 1979]
- Co2+ (mixed-type inhibition); Trypanosoma brucei [Giannese 2013]
- CoSO4; Aspergillus terricola [Abu-Shady 1994]
- Cu2+ (1 mM, 57% inhibition); Brucella anthropi [Ogawa 2001]
- Cu2+ (non-competitive inhibition); Trypanosoma brucei [Giannese 2013]
- CuSO4; Aspergillus terricola [Abu-Shady 1994]
- cytidine (0.5 mM, 81% inhibition of activity with adenosine, 92% inhibition of activity with inosine, 91% inhibition of the activity with xanthosine, 94% inhibition of activity with guanosine); Brucella anthropi [Ogawa 2001]
- D-ribose; Trypanosoma brucei [Parkin 1996]
- D-ribose (product inhibition); Crithidia fasciculata, Salmonella enterica [Parkin 1991, Hansen 2005]
- daidzein (enzyme is a major daidzein-binding protein); Giardia intestinalis [Sterk 2007]
- EDTA (0.01 M, 28% inhibition. 0.02 M 42% inhibition); Aspergillus niger [Hassan 1979]
- EDTA (1 mM, 46% inhibition); Brucella anthropi [Ogawa 2001]
- EDTA (after 1 h incubation with EDTA (5 mM) the enzyme activity is reduced to less than 0.05% and is restored by addition of 20 mM CaCl2); Saccharolobus solfataricus [Porcelli 2009]
- formononetin; Giardia intestinalis [Sterk 2007]
- formycin B; Trypanosoma brucei [Parkin 1996]
- GMP (substrate inhibition above 1 mM); Neurospora crassa [Mattoo 1974]
- guanosine (competitive inhibitor of xanthosine hydrolysis); Vigna unguiculata [Atkins 1989]
- Hg2+ (1 mM,61% inhibition); Brucella anthropi [Ogawa 2001]
- HgCl2; Aspergillus niger [Hassan 1979]
- HgCl2 (10 mM, 17% inhibition); Aspergillus niger [Kuwahara 1978]
- hypoxanthine; Trypanosoma brucei [Parkin 1996]
- hypoxanthine (product inhibition); Crithidia fasciculata [Parkin 1991]
- hypoxanthine arabinoside; Leishmania mexicana [Koszalka 1979]
- iminoribitols (poorly inhibited by free or substituted iminoribitols); Trypanosoma brucei [Furneaux 1999]
- immucillin A; Trypanosoma vivax, Trypanosoma brucei brucei [Versees 2006, Berg 2009, Berg 2010]
- immucillin H; Trypanosoma vivax, Trypanosoma brucei brucei [Berg 2009, Berg 2010]
- immucillin H (immucilin H is (1S)-1-(9-deazahypoxanthin-9-yl)-1,4-dideoxy-1,4-imino-D-ribitol); Trypanosoma vivax [Versees 2009]
- immucillin H (immucillin H is (1S)-1-(9-deazaadenin-9-yl)-1,4-dideoxy-1,4-imino-D-ribitol); Trypanosoma vivax [Vandemeulebroucke 2008]
- immucillin H (transition-state inhibitor, i.e. (1S)-1-(9-deazahypoxanthin-9-yl)-1,4-dideoxy-1,4-imino-D-ribitol); Trypanosoma vivax [Versees 2006]
- immucillin-A; Trypanosoma vivax [Goeminne 2008b]
- immucillin-A (competitive inhibition); Trypanosoma brucei [Giannese 2013]
- immucillin-A (nanomolar inhibitor); Trypanosoma brucei brucei [Vandemeulebroucke 2010]
- immucillin-H; Trypanosoma vivax [Goeminne 2008b]
- immucillin-H (nanomolar inhibitor); Trypanosoma brucei brucei [Vandemeulebroucke 2010]
- Inosine (competitive inhibitor of xanthosine hydrolysis); Vigna unguiculata [Atkins 1989]
- iodoacetate (0.01 M, 25% inhibition. 0.02 M 36.1% inhibition); Aspergillus niger [Hassan 1979]
- KCl (slight inhibition); Aspergillus terricola [Abu-Shady 1994]
- Li2SO4 (inhibits activity with adenosine and guanosine, slight inhibition of activity with inosine); Aspergillus terricola [Abu-Shady 1994]
- melarsoprol; Trypanosoma brucei brucei [Berg 2010]
- meso-[(9-deazahypoxanthin-9-yl)methyl]azetidine-2,4-dimethanol hydrochloride (transition state analogue inhibitor, comparison with inhibition of bovine and Plasmodium falciparum enzyme); Homo sapiens [Evans 2008]
- meso-[(9-deazahypoxanthin-9-yl)methyl]azetidine-2,4-dimethanol hydrochloride (transition state analogue inhibitor, comparison with inhibition of human and Plasmodium falciparum enzyme); Bos taurus [Evans 2008]
- meso-[(9-deazahypoxanthin-9-yl)methyl]azetidine-2,4-dimethanol hydrochloride (transition state analogue inhibitor, comparison with inhibition of human and bovine enzyme); Plasmodium falciparum [Evans 2008]
- Methylxanthine (weak competitive inhibitor); Crithidia fasciculata [Nolan 1979]
- Mn2+ (1 mM, 34% inhibition); Brucella anthropi [Ogawa 2001]
- Mn2+ (mixed-type inhibition); Trypanosoma brucei [Giannese 2013]
- MnSO4 (inhibits activity with adenosine and guanosine, very slight inhibition of activity with inosine); Aspergillus terricola [Abu-Shady 1994]
- N-(9-deaza-adenin-9-yl)methyl-1,4-dideoxy-1,4-imino-D-ribitol (UAMC-00363); Trypanosoma vivax [Berg 2010]
- N-(9-deaza-adenin-9-yl)methyl-1,4-dideoxy-1,4-imino-D-ribitol (UAMC-00363, is the only N-arylmethyl-substituted iminoribitol derivative active as chemotherapeutic agent against trypanosomiasis, validation in an in vivo model of African trypanosomiasis. No cross-resistance to the diamidine or the melaminophenyl arsenical classes of trypanocides); Trypanosoma brucei brucei [Berg 2010]
- N-(9-deazaadenin-9-yl)methyl-1,4-dideoxy-1,4-imino-D-ribitol; Trypanosoma vivax [Goeminne 2008b]
- N-(9-deazahypoxanthin-9-yl)methyl-1,4-dideoxy-1,4-imino-D-ribitol; Trypanosoma vivax [Goeminne 2008b]
- N-benzyl-1,4-dideoxy-1,4-imino-D-ribitol; Trypanosoma vivax [Goeminne 2008a]
- NaAsO2; Brucella anthropi [Ogawa 2001]
- NaCN; Brucella anthropi [Ogawa 2001]
- NaF; Brucella anthropi [Ogawa 2001]
- NaN3; Brucella anthropi [Ogawa 2001]
- Ni2+ (mixed-type inhibition); Trypanosoma brucei [Giannese 2013]
- Pentamidine; Trypanosoma brucei brucei [Berg 2010]
- purine 2'-deoxyribonucleoside; Leishmania mexicana [Koszalka 1979]
- pyrazolo(3,4-d)pyrimidine; Leishmania mexicana [Koszalka 1979]
- UAMC-00109; Trypanosoma brucei brucei, Trypanosoma vivax [Berg 2010]
- UAMC-00115; Trypanosoma brucei brucei, Trypanosoma vivax [Berg 2010]
- UAMC-00218; Trypanosoma brucei brucei, Trypanosoma vivax [Berg 2010]
- UAMC-00311; Trypanosoma brucei brucei, Trypanosoma vivax [Berg 2010]
- UAMC-00312; Trypanosoma brucei brucei, Trypanosoma vivax [Berg 2010]
- UAMC-00312 (competitive inhibition); Trypanosoma brucei [Giannese 2013]
- UAMC-00346; Trypanosoma brucei brucei, Trypanosoma vivax [Berg 2010]
- UAMC-00363 (a trypanocidal compound, competitive inhibition); Trypanosoma brucei [Giannese 2013]
- UAMC-00363 (i.e. N-(9-deaza-adenin-9-yl)methyl-1,4-dideoxy-1,4-imino-D-ribitol); Trypanosoma vivax [Berg 2010]
- UAMC-00363 (i.e. N-(9-deaza-adenin-9-yl)methyl-1,4-dideoxy-1,4-imino-D-ribitol, significant inhibition of inosine-adenosine-guanosine nucleoside hydrolase and inosine-guanosine nucleoside hydrolase); Trypanosoma brucei brucei [Berg 2010]
- UAMC-00375; Trypanosoma brucei brucei, Trypanosoma vivax [Berg 2010]
- uridine (0.5 mM, 38% inhibition of activity with adenosine, 45% inhibition of activity with inosine, 35% inhibition of the activity with xanthosine, 58% inhibition of activity with guanosine); Brucella anthropi [Ogawa 2001]
- uridine (competitive inhibitor of xanthosine hydrolysis); Vigna unguiculata [Atkins 1989]
- Xanthosine (competitive inhibitor of inosine hydrolysis); Vigna unguiculata [Atkins 1989]
- Xanthosine (moderate); Leishmania mexicana [Koszalka 1979]
- Zn2+ (mixed-type inhibition); Trypanosoma brucei [Giannese 2013]

Ki:
- 0.000000229 mM for 1-[(9-deazahypoxanthin-9-yl)methyl]azetidine-3,3dimethanol (pH 7.0); Homo sapiens [Evans 2008]
- 0.00000048 mM for 1-[(7-benzyloxymethyl-6-tert-butoxy-9-deazapurin-9-yl)methyl] azetidine-3-methanol (pH 7.0); Bos taurus [Evans 2008]
- 0.000000665 mM for 1-[(9-deazahypoxanthin-9-yl)methyl]azetidine-3,3dimethanol (pH 7.0); Bos taurus [Evans 2008]
- 0.0000009 mM for immucillin A (inosine-adenosine-guanosine nucleoside hydrolase, pH and temperature not specified in the publication); Trypanosoma brucei brucei [Berg 2010]
- 0.000001 mM for 4'-deaza-1'-aza-2'-deoxy-1'-(9-methylene)-immucillin H (pH 7.0); Bos taurus [Evans 2008]
- 0.0000011 mM for 4'-deaza-1'-aza-2'-deoxy-1'-(9-methylene)-immucillin H (pH 7.0); Homo sapiens [Evans 2008]
- 0.0000018 mM for (+-)-1-[(9-deazahypoxanthin-9-yl)methyl]azetidine-2-methanol (pH 7.0); Homo sapiens, Bos taurus [Evans 2008]
- 0.0000041 mM for (2R,3R,4S)-1-[(4-amino-4,5-dihydro-3H-pyrrolo[3,2-d]pyrimidin-7-yl)methyl]-2-(hydroxymethyl)pyrrolidine-3,4-diol (in 50 mM phosphate buffer, pH 7.0, at 35°C); Trypanosoma vivax [Berg 2009]
- 0.0000041 mM for (2S,3R,4S)-1-[(4-amino-5H-pyrrolo[3,2-d]pyrimidin-7-yl)methyl]-2-(hydroxymethyl)pyrrolidine-3,4-diol; Trypanosoma vivax [Versees 2009]
- 0.0000041 mM for N-(9-deaza-adenin-9-yl)methyl-1,4-dideoxy-1,4-imino-D-ribitol (in 50 mM phosphate buffer, pH 7.0, at 35°C); Trypanosoma vivax [Goeminne 2008b]
- 0.0000041 mM for UAMC-00363 (pH and temperature not specified in the publication); Trypanosoma vivax [Berg 2010]
- 0.0000044 mM for (2R,3R,4S)-1-[(4-hydroxy-5H-pyrrolo[3,2-d]pyrimidin-7-yl)methyl]-2-(hydroxymethyl)pyrrolidin-3,4-diol; Trypanosoma vivax [Versees 2009]
- 0.0000044 mM for 7-[[(2R,3R,4S)-3,4-dihydroxy-2-(hydroxymethyl)pyrrolidin-1-yl]methyl]-3,5-dihydro-4H-pyrrolo[3,2-d]pyrimidin-4-one (in 50 mM phosphate buffer, pH 7.0, at 35°C); Trypanosoma vivax [Berg 2009]
- 0.0000044 mM for immucillin A (inosine-guanosine nucleoside hydrolase, pH and temperature not specified in the publication); Trypanosoma brucei brucei [Berg 2010]
- 0.0000044 mM for N-(9-deazahypoxanthin-9-yl)methyl-1,4-dideoxy-1,4-imino-D-ribitol (in 50 mM phosphate buffer, pH 7.0, at 35°C); Trypanosoma vivax [Goeminne 2008b]
- 0.0000044 mM for UAMC-00109 (pH and temperature not specified in the publication); Trypanosoma vivax [Berg 2010]
- 0.0000062 mM for immucillin A (pH and temperature not specified in the publication); Trypanosoma vivax [Berg 2010]
- 0.0000062 mM for immucillin H; Trypanosoma vivax [Versees 2009]
- 0.0000062 mM for immucillin H (pH and temperature not specified in the publication); Trypanosoma vivax [Berg 2010]
- 0.0000063 mM for 1-[(7-benzyloxymethyl-6-tert-butoxy-9-deazapurin-9-yl)methyl] azetidine-3-methanol (pH 7.0); Homo sapiens [Evans 2008]
- 0.000009 mM for immucillin H (inosine-guanosine nucleoside hydrolase, pH and temperature not specified in the publication); Trypanosoma brucei brucei [Berg 2010]
- 0.000009 mM for immucillin-A (at pH 7.0 and 35°C); Trypanosoma brucei brucei [Vandemeulebroucke 2010]
- 0.0000108 mM for (2R,3R,4S)-2-(hydroxymethyl)-1-(quinolin-8-ylmethyl)pyrrolidin-3,4-diol; Trypanosoma vivax [Versees 2009]
- 0.0000108 mM for (2R,3R,4S)-2-(hydroxymethyl)-1-(quinolin-8-ylmethyl)pyrrolidine-3,4-diol (in 50 mM phosphate buffer, pH 7.0, at 35°C); Trypanosoma vivax [Berg 2009]
- 0.0000108 mM for 1,4-dideoxy-1,4-imino-N-(8-quinolinyl)methyl-D-ribitol (in 50 mM phosphate buffer, pH 7.0, at 35°C); Trypanosoma vivax [Goeminne 2008b]
- 0.000011 mM for UAMC-00115 (pH and temperature not specified in the publication); Trypanosoma vivax [Berg 2010]
- 0.0000129 mM for meso-[(9-deazahypoxanthin-9-yl)methyl]azetidine-2,4-dimethanol hydrochloride (pH 7.0); Homo sapiens [Evans 2008]
- 0.000014 mM for 1,4-dideoxy-1,4-imino-N-(4-chloroquinolin-8-yl)methyl-D-ribitol (in 50 mM phosphate buffer, pH 7.0, at 35°C); Trypanosoma vivax [Berg 2009]
- 0.000015 mM for 1,4-dideoxy-1,4-imino-N-(4-aminoquinazolin-8-yl)methyl-D-ribitol (in 50 mM phosphate buffer, pH 7.0, at 35°C); Trypanosoma vivax [Berg 2009]
- 0.000015 mM for 8-aza-immucillin-H (at pH 7.0 and 35°C); Trypanosoma brucei brucei [Vandemeulebroucke 2010]
- 0.000016 mM for meso-[(9-deazahypoxanthin-9-yl)methyl]azetidine-2,4-dimethanol hydrochloride (pH 7.0); Bos taurus [Evans 2008]
- 0.000018 mM for UAMC-00363 (inosine-adenosine-guanosine nucleoside hydrolase, pH and temperature not specified in the publication); Trypanosoma brucei brucei [Berg 2010]
- 0.000019 mM for 1,4-dideoxy-1,4-imino-N-(4-aminothieno[3,2-d]pyrimidin-7-yl)-methyl-D-ribitol (in 50 mM phosphate buffer, pH 7.0, at 35°C); Trypanosoma vivax [Berg 2009]
- 0.000019 mM for UAMC-00375 (pH and temperature not specified in the publication); Trypanosoma vivax [Berg 2010]
- 0.00002 mM for 1,4-dideoxy-1,4-imino-N-(7-thieno[3,2-d]pyrimidonyl)-methyl-D-ribitol (in 50 mM phosphate buffer, pH 7.0, at 35°C); Trypanosoma vivax [Berg 2009]
- 0.00002 mM for UAMC-00312 (pH and temperature not specified in the publication); Trypanosoma vivax [Berg 2010]
- 0.000024 mM for immucillin H (inosine-adenosine-guanosine nucleoside hydrolase, pH and temperature not specified in the publication); Trypanosoma brucei brucei [Berg 2010]
- 0.000029 mM for 1,4-dideoxy-1,4-imino-N-(4-methoxyquinolin-8-yl)methyl-D-ribitol (in 50 mM phosphate buffer, pH 7.0, at 35°C); Trypanosoma vivax [Berg 2009]
- 0.00003 mM for UAMC-00109 (inosine-adenosine-guanosine nucleoside hydrolase, pH and temperature not specified in the publication); Trypanosoma brucei brucei [Berg 2010]
- 0.00004 mM for 1,4-dideoxy-1,4-imino-N-(2-amino-4-benzothiazoyl)-methyl-D-ribitol (in 50 mM phosphate buffer, pH 7.0, at 35°C); Trypanosoma vivax [Berg 2009]
- 0.00004 mM for UAMC-00218 (pH and temperature not specified in the publication); Trypanosoma vivax [Berg 2010]
- 0.00004 mM for UAMC-00311 (pH and temperature not specified in the publication); Trypanosoma vivax [Berg 2010]
- 0.000042 mM for 1,4-dideoxy-1,4-imino-N-(thieno[3,2-d]pyrimidin-7-yl)methyl-D-ribitol (in 50 mM phosphate buffer, pH 7.0, at 35°C); Trypanosoma vivax [Berg 2009]
- 0.000044 mM for immucillin-H (at pH 7.0 and 35°C); Trypanosoma brucei brucei [Vandemeulebroucke 2010]
- 0.00005 mM for 1,4-dideoxy-1,4-imino-N-(4-aminoquinolin-8-yl)methyl-D-ribitol (in 50 mM phosphate buffer, pH 7.0, at 35°C); Trypanosoma vivax [Berg 2009]
- 0.000056 mM for UAMC-00375 (inosine-adenosine-guanosine nucleoside hydrolase, pH and temperature not specified in the publication); Trypanosoma brucei brucei [Berg 2010]
- 0.000058 mM for 1,4-dideoxy-1,4-imino-N-(quinazolin-8-yl)methyl-D-ribitol (in 50 mM phosphate buffer, pH 7.0, at 35°C); Trypanosoma vivax [Berg 2009]
- 0.000058 mM for UAMC-00346 (pH and temperature not specified in the publication); Trypanosoma vivax [Berg 2010]
- 0.000063 mM for 1,4-dideoxy-1,4-imino-N-[4-(1H-1,2,4-triazol-1-yl)benzyl]-D-ribitol (in 50 mM phosphate buffer, pH 7.0, at 35°C); Trypanosoma vivax [Goeminne 2008b]
- 0.000109 mM for 1,4-dideoxy-1,4-imino-N-(quinazolon-8-yl)methyl-D-ribitol (in 50 mM phosphate buffer, pH 7.0, at 35°C); Trypanosoma vivax [Berg 2009]
- 0.000139 mM for 1,4-dideoxy-1,4-imino-N-(quinoxalin-5-yl)-methyl-D-ribitol (in 50 mM phosphate buffer, pH 7.0, at 35°C); Trypanosoma vivax [Berg 2009]
- 0.00018 mM for 1,4-dideoxy-1,4-imino-N-(2-quinolinyl)methyl-D-ribitol (in 50 mM phosphate buffer, pH 7.0, at 35°C); Trypanosoma vivax [Goeminne 2008b]
- 0.00019 mM for UAMC-00312 (inosine-adenosine-guanosine nucleoside hydrolase, pH and temperature not specified in the publication); Trypanosoma brucei brucei [Berg 2010]
- 0.0002 mM for 3-deazaadenosine (pH 7.2, 35°C, His-tagged enzyme form); Trypanosoma vivax [Versees 2001]
- 0.000314 mM for 1,4-dideoxy-1,4-imino-N-(2-chloroquinolin-8-yl)methyl-D-ribitol (in 50 mM phosphate buffer, pH 7.0, at 35°C); Trypanosoma vivax [Berg 2009]
- 0.000369 mM for 1,4-dideoxy-1,4-imino-N-(4-chloro-2-methylquinolin-8-yl)methyl-D-ribitol (in 50 mM phosphate buffer, pH 7.0, at 35°C); Trypanosoma vivax [Berg 2009]
- 0.000446 mM for UAMC-00115 (inosine-adenosine-guanosine nucleoside hydrolase, pH and temperature not specified in the publication); Trypanosoma brucei brucei [Berg 2010]
- 0.00056 mM for UAMC-00311 (inosine-adenosine-guanosine nucleoside hydrolase, pH and temperature not specified in the publication); Trypanosoma brucei brucei [Berg 2010]
- 0.00072 mM for 1,4-dideoxy-1,4-imino-N-(1-methyl-1H-1,2,3-benzotriazol-5-yl)methyl-D-ribitol (in 50 mM phosphate buffer, pH 7.0, at 35°C); Trypanosoma vivax [Goeminne 2008b]
- 0.00072 mM for 1,4-dideoxy-1,4-imino-N-(7-quinolinyl)methyl-D-ribitol (in 50 mM phosphate buffer, pH 7.0, at 35°C); Trypanosoma vivax [Goeminne 2008b]
- 0.00075 mM for 1,4-dideoxy-1,4-imino-N-(1-isoquinolinyl)methyl-D-ribitol (in 50 mM phosphate buffer, pH 7.0, at 35°C); Trypanosoma vivax [Goeminne 2008b]
- 0.0009 mM for Cu2+ (noncompetitive, recombinant enzyme, pH 7.3, 37°C); Trypanosoma brucei [Giannese 2013]
- 0.001 mM for 1,4-dideoxy-1,4-imino-N-(8-hydroxyquinolin-2-yl)methyl-D-ribitol (in 50 mM phosphate buffer, pH 7.0, at 35°C); Trypanosoma vivax [Goeminne 2008b]
- 0.001 mM for 1,4-dideoxy-1,4-imino-N-[4-(1H-pyrrol-1-yl)benzyl]-D-ribitol (in 50 mM phosphate buffer, pH 7.0, at 35°C); Trypanosoma vivax [Goeminne 2008b]
- 0.0012 mM for 1,4-dideoxy-1,4-imino-N-[4-(1H-1,2,4-triazol-1-yl)benzyl]-D-ribitol (in 50 mM phosphate buffer, pH 7.0, at 35°C); Trypanosoma vivax [Goeminne 2008b]
- 0.0012 mM for 1,4-dideoxy-1,4-imino-N-[4-(1H-pyrazol-1-yl)benzyl]-D-ribitol (in 50 mM phosphate buffer, pH 7.0, at 35°C); Trypanosoma vivax [Goeminne 2008b]
- 0.001258 mM for 1,4-dideoxy-1,4-imino-N-(2-methoxyquinolin-8-yl)methyl-D-ribitol (in 50 mM phosphate buffer, pH 7.0, at 35°C); Trypanosoma vivax [Berg 2009]
- 0.002 mM for 1,4-dideoxy-1,4-imino-N-(2-naphthyl)methyl-D-ribitol (in 50 mM phosphate buffer, pH 7.0, at 35°C); Trypanosoma vivax [Goeminne 2008b]
- 0.0021 mM for 1,4-dideoxy-1,4-imino-N-(1-methyl-1H-benzimidazol-2-yl)methyl-D-ribitol (in 50 mM phosphate buffer, pH 7.0, at 35°C); Trypanosoma vivax [Goeminne 2008b]
- 0.00211 mM for cytidine (pH 7.0, 30°C); Brucella anthropi [Ogawa 2001]
- 0.0023 mM for 1,4-dideoxy-1,4-imino-N-(3-nitrobenzyl)-D-ribitol (in 50 mM phosphate buffer, pH 7.0, at 35°C); Trypanosoma vivax [Goeminne 2008b]
- 0.0023 mM for 1,4-dideoxy-1,4-imino-N-(7-methoxy-indol-3-yl)methyl-D-ribitol (in 50 mM phosphate buffer, pH 7.0, at 35°C); Trypanosoma vivax [Goeminne 2008b]
- 0.0028 mM for Zn2+ (competitive, recombinant enzyme, pH 7.3, 37°C); Trypanosoma brucei [Giannese 2013]
- 0.0034 mM for 1,4-dideoxy-1,4-imino-N-[3-(1H-pyrrol-1-yl)benzyl]-D-ribitol (in 50 mM phosphate buffer, pH 7.0, at 35°C); Trypanosoma vivax [Goeminne 2008b]
- 0.0038 mM for 1,4-dideoxy-1,4-imino-N-(3-cyanobenzyl)-D-ribitol (in 50 mM phosphate buffer, pH 7.0, at 35°C); Trypanosoma vivax [Goeminne 2008b]
- 0.0038 mM for daidzein (pH 7.3, 37°C); Giardia intestinalis [Sterk 2007]
- 0.00415 mM for cytidine (pH 7.0, 30°C); Brucella anthropi [Ogawa 2001]
- 0.0043 mM for (2R,3R,4S)-2-(hydroxymethyl)-1-(4-iodobenzyl)pyrrolidine-3,4-diol; Trypanosoma vivax [Goeminne 2008b]
- 0.0061 mM for 1,4-dideoxy-1,4-imino-D-ribitol (pH 7.0, 35°C); Trypanosoma vivax [Goeminne 2008a]
- 0.0067 mM for 1,4-dideoxy-1,4-imino-N-(4-amidinobenzyl)-D-ribitol (pH 7.0, 35°C); Trypanosoma vivax [Goeminne 2008a]
- 0.007 mM for 1,4-dideoxy-1,4-imino-N-(4-guanidinobenzyl)-D-ribitol (pH 7.0, 35°C); Trypanosoma vivax [Goeminne 2008a]
- 0.0075 mM for (2R,3R,4S)-2-(hydroxymethyl)-1-(4-nitrobenzyl)pyrrolidine-3,4-diol; Trypanosoma vivax [Goeminne 2008b]
- 0.00836 mM for 1,4-dideoxy-1,4-imino-N-(2-aminoquinolin-8-yl)methyl-D-ribitol (in 50 mM phosphate buffer, pH 7.0, at 35°C); Trypanosoma vivax [Berg 2009]
- 0.011 mM for formononetin (pH 7.3, 37°C); Giardia intestinalis [Sterk 2007]

References:
[Koszalka 1979] Koszalka, G.W.; Krenitsky, T.A. Nucleosidases from Leishmania donovani. Pyrimidine ribonucleosidase, purine ribonucleosidase, and a novel purine 2-deoxyribonucleosidase (1979), J. Biol. Chem., 254, 8185-8193.
[Atkins 1989] Atkins, C.A.; Shelp, B.J.; Storer, P.J. Purification and properties of purine nucleosidase from N2-fixing nodules of cowpea (Vigna unguiculata) (1989), J. Plant Physiol., 134, 447-452.
[Kuwahara 1978] Kuwahara, M.; Fujii, T. Purification and some properties of NAD-degrading purine nucleosidase from Aspergillus niger (1978), Can. J. Biochem., 56, 345-348.
[Parkin 1991] Parkin, D.W.; Horenstein, B.A.; Abdulah, D.R.; Estupinan, B.; Schramm, V.L. Nucleoside hydrolase from Crithidia fasciculata. Metabolic role, purification, specificity, and kinetic mechanism (1991), J. Biol. Chem., 266, 20658-20665.
[Parkin 1996] Parkin, D.W. Purine-specific nucleoside N-ribohydrolase from Trypanosoma brucei brucei (1996), J. Biol. Chem., 271, 21713-21719.
[Mattoo 1974] Mattoo, A.K.; Shah, Z.M. Nucleotide degrading enzymes in Neurospora crassa (1974), Z. Allg. Mikrobiol., 14, 581-591.
[Nolan 1979] Nolan, L.L.; Kidder, G.W. Caffeine: its action on purine metabolizing enzymes (1979), Biochem. Biophys. Res. Commun., 91, 253-262.
[Hassan 1979] Hassan, M.M.; El-Zainy, T.A.; Alla, A.M. Studies of some of the properties of purine nucleoside hydrolase from Aspergillus niger (1979), Egypt. J. Chem., 22, 189-196.
[Furneaux 1999] Furneaux, R.H.; Schramm, V.L.; Tyler, P.C. Transition state analogue inhibitors of protozoan nucleoside hydrolases (1999), Bioorg. Med. Chem., 7, 2599-2606.
[Abu-Shady 1994] Abu-Shady, M.R.; Elshafei, A.M.; El-Beih, F.M.; Mohamed, L.A. Hydrolytic cleavage of purine ribunucleosides by extracts of Aspergillus terricola (1994), Acta Microbiol. Pol., 43, 297-304.
[Ogawa 2001] Ogawa, J.; Takeda, S.; Xie, S.X.; Hatanaka, H.; Ashikari, T.; Amachi, T.; Shimizu, S. Purification, characterization, and gene cloning of purine nucleosidase from Ochrobactrum anthropi (2001), Appl. Environ. Microbiol., 67, 1783-1787.
[Versees 2001] Versees, W.; Decanniere, K.; Pelle, R.; Depoorter, J.; Brosens, E.; Parkin, D.W.; Steyaert, J. Structure and function of a novel purine specific nucleoside hydrolase from Trypanosoma vivax (2001), J. Mol. Biol., 307, 1363-1379.
[Hansen 2005] Hansen, M.R.; Dandanell, G. Purification and characterization of RihC, a xanthosine-inosine-uridine-adenosine-preferring hydrolase from Salmonella enterica serovar Typhimurium (2005), Biochim. Biophys. Acta, 1723, 55-62.
[Versees 2006] Versees, W.; Barlow, J.; Steyaert, J. Transition-state complex of the purine-specific nucleoside hydrolase of T. vivax: enzyme conformational changes and implications for catalysis (2006), J. Mol. Biol., 359, 331-346.
[Evans 2008] Evans, G.B.; Furneaux, R.H.; Greatrex, B.; Murkin, A.S.; Schramm, V.L.; Tyler, P.C. Azetidine based transition state analogue inhibitors of N-ribosyl hydrolases and phosphorylases (2008), J. Med. Chem., 51, 948-956.
[Goeminne 2008a] Goeminne, A.; McNaughton, M.; Bal, G.; Surpateanu, G.; Van Der Veken, P.; De Prol, S.; Versees, W.; Steyaert, J.; Haemers, A.; Augustyns, K. Synthesis and biochemical evaluation of guanidino-alkyl-ribitol derivatives as nucleoside hydrolase inhibitors (2008), Eur. J. Med. Chem., 43, 315-326.
[Sterk 2007] Sterk, M.; Mueller, J.; Hemphill, A.; Mueller, N. Characterization of a Giardia lamblia WB C6 clone resistant to the isoflavone formononetin (2007), Microbiology, 153, 4150-4158.
[Porcelli 2009] Porcelli, M.; Peluso, I.; Marabotti, A.; Facchiano, A.; Cacciapuoti, G. Biochemical characterization and homology modeling of a purine-specific ribonucleoside hydrolase from the archaeon Sulfolobus solfataricus: insights into mechanisms of protein stabilization (2009), Arch. Biochem. Biophys., 483, 55-65.
[Versees 2009] Versees, W.; Goeminne, A.; Berg, M.; Vandemeulebroucke, A.; Haemers, A.; Augustyns, K.; Steyaert, J. Crystal structures of T. vivax nucleoside hydrolase in complex with new potent and specific inhibitors (2009), Biochim. Biophys. Acta, 1794, 953-960.
[Goeminne 2008b] Goeminne, A.; Berg, M.; McNaughton, M.; Bal, G.; Surpateanu, G.; Van der Veken, P.; De Prol, S.; Versees, W.; Steyaert, J.; Haemers, A.; Augustyns, K. N-Arylmethyl substituted iminoribitol derivatives as inhibitors of a purine specific nucleoside hydrolase (2008), Bioorg. Med. Chem., 16, 6752-6763.
[Berg 2009] Berg, M.; Bal, G.; Goeminne, A.; Van der Veken, P.; Versees, W.; Steyaert, J.; Haemers, A.; Augustyns, K. Synthesis of bicyclic N-arylmethyl-substituted iminoribitol derivatives as selective nucleoside hydrolase inhibitors (2009), ChemMedChem, 4, 249-260.
[Vandemeulebroucke 2008] Vandemeulebroucke, A.; De Vos, S.; Van Holsbeke, E.; Steyaert, J.; Versees, W. A flexible loop as a functional element in the catalytic mechanism of nucleoside hydrolase from Trypanosoma vivax (2008), J. Biol. Chem., 283, 22272-22282.
[Berg 2010] Berg, M.; Kohl, L.; Van der Veken, P.; Joossens, J.; Al-Salabi, M.I.; Castagna, V.; Giannese, F.; Cos, P.; Versees, W.; Steyaert, J.; Grellier, P.; Haemers, A.; Degano, M.; Maes, L.; de Koning, H.P.; Augustyns, K. Evaluation of nucleoside hydrolase inhibitors for treatment of African trypanosomiasis (2010), Antimicrob. Agents Chemother., 54, 1900-1908.
[Vandemeulebroucke 2010] Vandemeulebroucke, A.; Minici, C.; Bruno, I.; Muzzolini, L.; Tornaghi, P.; Parkin, D.W.; Versees, W.; Steyaert, J.; Degano, M. Structure and mechanism of the 6-oxopurine nucleosidase from Trypanosoma brucei brucei (2010), Biochemistry, 49, 8999-9010.
[Minici 2012] Minici, C.; Cacciapuoti, G.; De Leo, E.; Porcelli, M.; Degano, M. New determinants in the catalytic mechanism of nucleoside hydrolases from the structures of two isozymes from Sulfolobus solfataricus (2012), Biochemistry, 51, 4590-4599.
[Giannese 2013] Giannese, F.; Berg, M.; Van der Veken, P.; Castagna, V.; Tornaghi, P.; Augustyns, K.; Degano, M. Structures of purine nucleosidase from Trypanosoma brucei bound to isozyme-specific trypanocidals and a novel metalorganic inhibitor (2013), Acta Crystallogr. Sect. D, 69, 1553-1566.
[Porcelli 2012b] Porcelli, M.; De Leo, E.; Marabotti, A.; Cacciapuoti, G. Site-directed mutagenesis gives insights into substrate specificity of Sulfolobus solfataricus purine-specific nucleoside hydrolase (2012), Ann. Microbiol., 62, 881-887.
[Ha 2015] Ha, C.; Fatima, A.; Gaurav, A. In silico investigation of flavonoids as potential trypanosomal nucleoside hydrolase inhibitors (2015), Adv. Bioinformatics, 2015, 826047 .